EC 3.2.1.8: endo-1,4-beta-xylanase (BRENDA) (part 3 of 24)
Reaction: (Xylbeta(1-4))n + H2O = (Xylbeta(1-4))n-m + (Xylbeta(1-4))m

Toerroenen, A.; Rouvinen, J. Structural and functional properties of low molecular weight endo-1,4-beta-xylanases (1997), J. Biotechnol., 57, 137-149.
Organisms: Niallia circulans, Trichoderma harzianum, Trichoderma reesei
Protein: 2 xylanases [Trichoderma reesei]
Reaction and mechanism: (Xylbeta(1-4))n + H2O = (Xylbeta(1-4))n-m + (Xylbeta(1-4))m (the catalytic residues are two conserved Glu residues, which are located opposite to each other in an open active site cleft. The catalytic mechanism resembles that of lysozyme. The role of one glutamate is to act as an acid/base catalyst whereas the other is a nucleophile and stabilizes the reaction intermediate) [Niallia circulans, Trichoderma harzianum, Trichoderma reesei]

Lin, J.; Ndlovu, L.M.; Singh, S.; Pillay, B. Purification and biochemical characteristics of beta-D-xylanase from a thermophilic fungus, Thermomyces lanuginosus - SSBP (1999), Biotechnol. Appl. Biochem., 30, 73-79.
Organisms: Thermomyces lanuginosus, Thermomyces lanuginosus SSBP
Substrates and products: 1,4-beta-D-xylan + H2O -> ? [Thermomyces lanuginosus, Thermomyces lanuginosus SSBP]
Inhibitors (-): 5,5'-dithiobis-(2-nitrobenzoic acid) [Thermomyces lanuginosus]; beta-mercaptoethanol [Thermomyces lanuginosus]; diethyl dicarbonate [Thermomyces lanuginosus]; dithiothreitol [Thermomyces lanuginosus]; DTNB [Thermomyces lanuginosus]; Hg2+ (6 mM, complete inhibition) [Thermomyces lanuginosus]; iodoacetamide [Thermomyces lanuginosus]; N-bromosuccinimide [Thermomyces lanuginosus]; Pb2+ (8 mM, 26% loss ofv activity) [Thermomyces lanuginosus]
Specific activity: 3209 µmol/min/mg [Thermomyces lanuginosus]
Localisation: extracellular [Thermomyces lanuginosus]
Subunits: x * 23600, SDS-PAGE [Thermomyces lanuginosus]
Molecular weight: 12000 Da (gel filtration) [Thermomyces lanuginosus]; 23600 Da (x * 23600, SDS-PAGE) [Thermomyces lanuginosus]
pH optimum: 6.5 [Thermomyces lanuginosus]; 6.5-7 [Thermomyces lanuginosus]
Temperature optimum: 70-75 °C [Thermomyces lanuginosus]
Temperature range: 50-85 °C (about 50% of maximal activity at 50°C and at 85°C) [Thermomyces lanuginosus]; 70-75 °C [Thermomyces lanuginosus]
pH stability: 5 (stable up to) [Thermomyces lanuginosus]; 5-12 (stable) [Thermomyces lanuginosus]
Thermal stability: 60 °C (stable for more than 48 h) [Thermomyces lanuginosus]; 75 °C (30 min, 80% loss of activity) [Thermomyces lanuginosus]; 90 °C (30 min, complete inactivation) [Thermomyces lanuginosus]
Storage: 4°C, retains full activity after 9 months [Thermomyces lanuginosus]
Application: paper production (potential use in biopulping processes) [Thermomyces lanuginosus]

Biely, P.; Vrsanska, M.; Tenkanen, M.; Kluepfel, D. endo-beta-Xylanase families: differences in catalytic properties (1997), J. Biotechnol., 57, 151-166.
Organisms: Naganishia albida, Naganishia albida EX, Streptomyces lividans, Trichoderma reesei
Protein: EX [Naganishia albida, Naganishia albida EX]; enzyme XlnA XlnB and XlnC [Streptomyces lividans]
Substrates and products: glucuronoxylan + H2O -> ? (enzymes from Trichoderma reesei and enzymes XlnB and XlnC of Streptomyces lividans release aldopentauronic acid as the shortest fragment) [Trichoderma reesei, Naganishia albida, Naganishia albida EX]; glucuronoxylan + H2O -> ? (Cryptococcus albidus enzyme and enzyme XlnA of Streptomyces lividans libertate aldotetrauronic acid as the shortest acidic fragment) [Streptomyces lividans, Naganishia albida, Naganishia albida EX]; rhodymenan + H2O -> ? (product: Cryptococcus albidus enzyme and enzyme XlnA of Streptomyces lividans libertate an isomeric xylotriose of the structure Xylbeta1-3Xylbeta1-4Xyl as the shortest acidic fragment) [Streptomyces lividans, Naganishia albida, Naganishia albida EX]; rhodymenan + H2O -> ? (product: enzymes from Trichoderma reesei and enzymes XlnB and XlnC of Streptomyces lividans libertate an isomeric xylotetraose as the shortest fragment containing a beta-1,3-linkage) [Trichoderma reesei, Naganishia albida, Naganishia albida EX]

Bataillon, M.; Cardinali, A.P.N.; Castillon, N.; Duchiron, F. Purification and characterization of a moderately thermostable xylanase from Bacillus sp. strain SPS-0 (2000), Enzyme Microb. Technol., 26, 187-192.
Organisms: Bacillus sp. (in: Bacteria), Bacillus sp. (in: Bacteria) SPS-0
Substrates and products: 1,4-beta-D-xylan + H2O -> ? (birchwood xylan; product: xylose + xylobiose + xylotriose + xylotetraose) [Bacillus sp. (in: Bacteria), Bacillus sp. (in: Bacteria) SPS-0]; arabinoxylan + H2O -> ? (from wheat bran) [Bacillus sp. (in: Bacteria), Bacillus sp. (in: Bacteria) SPS-0]
Metals and ions: Mn2+ (stimulates) [Bacillus sp. (in: Bacteria)]
Activators (+): beta-mercaptoethanol (10 mM, stimulates) [Bacillus sp. (in: Bacteria)]; dithiothreitol (stimulates) [Bacillus sp. (in: Bacteria)]
Inhibitors (-): 5,5'-dithiobis-(2-nitrobenzoic acid) [Bacillus sp. (in: Bacteria)]; Cu2+ (1 mM, 30% loss of activity) [Bacillus sp. (in: Bacteria)]; DTNB [Bacillus sp. (in: Bacteria)]; Hg2+ (1 mM, complete inhibition) [Bacillus sp. (in: Bacteria)]; N-bromosuccinimide [Bacillus sp. (in: Bacteria)]
Subunits: x * 99000, SDS-PAGE [Bacillus sp. (in: Bacteria)]
Molecular weight: 99000 Da (x * 99000, SDS-PAGE) [Bacillus sp. (in: Bacteria)]
pH optimum: 6-7 [Bacillus sp. (in: Bacteria)]; 6 [Bacillus sp. (in: Bacteria)]
pH range: 5-9 (pH 5.0: about 50% of maximal activity, pH 9.0: about 60% of maximal activity) [Bacillus sp. (in: Bacteria)]
Temperature optimum: 75 °C [Bacillus sp. (in: Bacteria)]
Temperature range: 60-80 °C (60°C: about 50% of maximal activity, 80°C: about 80% of maximal activity) [Bacillus sp. (in: Bacteria)]
Thermal stability: 60 °C (stable) [Bacillus sp. (in: Bacteria)]; 70 °C (pH 6.0, 4 h, 20% loss of activity in presence of xylan, 80% loss of activity without xylan) [Bacillus sp. (in: Bacteria)]; 70 °C (4 h, in presence of xylan, 20% loss of activity) [Bacillus sp. (in: Bacteria)]; 80 °C (15 min, complete loss of activity) [Bacillus sp. (in: Bacteria)]

Breccia, J.D.; Sineriz, F.; Baigori, M.D.; Castro, G.R.; Hatti-Kaul, R. Purification and characterization of a thermostable xylanase from Bacillus amyloliquefaciens (1998), Enzyme Microb. Technol., 22, 42-49.
Organisms: Bacillus amyloliquefaciens
Metals and ions: Mn2+ (stimulates); Mn2+ (maximal activity at 2 mM)
Activators (+): beta-mercaptoethanol (stimulates); dithiothreitol (stimulates); EDTA (1-5 mM, stimulates)
Inhibitors (-): Cu2+; Fe3+; Hg2+
Specific activity: 213.1 µmol/min/mg
Localisation: extracellular
Post-translational modification: glycoprotein (the enzyme is either a glycoprotein or possesses a tightly bound carbohydrate residue)
Subunits: two protein bands are detected by SDS-PAGE: 18400 Da and 19600 Da
Molecular weight: 18500 Da (equilibrium sedimentation)
pH optimum: 6.8-7
pH range: 3-10 (about 40% of maximal activity at pH 3.0 and at pH 10.0)
Temperature optimum: 80 °C
Temperature range: 40-90 °C (40°C: about 50% of maximal activity, 90°C: about 85% of maximal activity)
pH stability: 9 (50°C, 5 h, stable); 10 (50°C, 5 h, less than 20% loss of activity)
Thermal stability: 50 °C (stable for several days); 55 °C (pH 6.8, 15 min, stable up to); 75 °C (pH 6.8, 15 min, nearly all activity is destroyed)

Chen, C.; Chen, J.L.; Lin, T.Y. Purification and characterization of a xylanase from Trichoderma longibrachiatum for xylooligosaccharide production (1997), Enzyme Microb. Technol., 21, 91-96.
Organisms: Trichoderma longibrachiatum, Trichoderma longibrachiatum CS-185
Substrates and products: 1,4-beta-D-xylan + H2O -> ? (birchwood xylan) [Trichoderma longibrachiatum, Trichoderma longibrachiatum CS-185]; 1,4-beta-D-xylan + H2O -> ? (oat spelt xylan) [Trichoderma longibrachiatum, Trichoderma longibrachiatum CS-185]; carboxymethylcellulose + H2O -> ? [Trichoderma longibrachiatum, Trichoderma longibrachiatum CS-185]; dextrin + H2O -> ? [Trichoderma longibrachiatum, Trichoderma longibrachiatum CS-185]
Specific activity: 6630 µmol/min/mg [Trichoderma longibrachiatum]
Subunits: x * 18600, SDS-PAGE [Trichoderma longibrachiatum]
Molecular weight: 18600 Da (x * 18600, SDS-PAGE) [Trichoderma longibrachiatum]; 37700 Da (non-denaturing PAGE) [Trichoderma longibrachiatum]
pH optimum: 5-6 [Trichoderma longibrachiatum]
Temperature optimum: 45 °C [Trichoderma longibrachiatum]
pH stability: 5-6 (40°C, 8-10 h, 25% loss of activity) [Trichoderma longibrachiatum]; 9 (stable above) [Trichoderma longibrachiatum]
Thermal stability: 45 °C (pH 5.0, 4.5 h, 50% loss of activity) [Trichoderma longibrachiatum]

Garcia-Campayo, V.; McCrae, S.I.; Zhang, J.X.; Flint, H.J.; Wood, T.M. Mode of action, kinetic properties and physicochemical characterization of two different domains of a bifunctional (1->4)-beta-D-xylanase from Ruminococcus flavefaciens expressed separately in Escherichia coli (1993), Biochem. J., 296, 235-243.
Organisms: Ruminococcus flavefaciens
Substrates and products: 1,4-beta-D-xylan + H2O -> ? (oat spelt xylan; product: with oat spelt xylan activity of the catalytic domain XYL-A1 is restricted to regions where xylopyranosyl residues do not carry arabinofuranosyl substituents, catalytic domain XYLA-C2 is able to release heterooligosaccharides carrying arabinofuranosyl residues); neither the catalytic domain XYLA-A1 nor XYLA-C2 can hydrolyze oligomers of DP 4 and lower. Except in the case of xylohexaose the rate of attack of different xylooligosaccharides by XYLA-A1 is higher than that shown by XYLA-C2; xyloheptaose + H2O -> xylobiose + xylotriose + xylotetraose; xylohexaose + H2O -> ? (product: xylotriose is produced by the catalytic domain XYLA-A1, xylobiose, xylotriose and xylotetraose are produced by the catalytic domain XYLA-A1); xylooctaose + H2O -> xylobiose + xylotriose + xylotetraose; xylopentaose + H2O -> ? (product: xylobiose + xylotriose)
Metals and ions: Ca2+ (slightly enhances activity of the catalytic domain XYLA-C2, no effect on activity of the catalytic domain XYLA-A1); Mg2+ (slightly enhances activity of the catalytic domain XYLA-C2, no effect on activity of the catalytic domain XYLA-A1)
Inhibitors (-): Ag+; Cu2+; Zn2+
Specific activity: 260 µmol/min/mg
Temperature optimum: 50 °C (catalytic domains XYL-A and XYL-C)
Thermal stability: 55 °C (half-life of the catalytic domain XYLA-A1 is 20 min, half-life of the catalytic domain XYLA-C2 is 50 min)
Cloning: two catalytic domains XYLA-A and XYL-C, expressed separately as truncated gene products from lacZ fusion in Escherichia coli

Debeire, P.; Priem, B.; Strecker, G.; Vignon, M. Purification and properties of an endo-1,4-xylanase excreted by a hydrolytic thermophilic anaerobe, Clostridium thermolacticum. A proposal for its action mechanism on larchwood 4-O-methylglucuronoxylan (1990), Eur. J. Biochem., 187, 573-580.
Organisms: Thermoclostridium stercorarium subsp. thermolacticum
Substrates and products: 1,4-beta-D-xylan + H2O -> ? (oat xylan; product: production of xylose-containing oligosaccharides of 3-12 residues at the early stage of the reaction, xylobiose + xylotriose are produced after prolonged incubation); 1,4-beta-D-xylan + H2O -> ? (larchwood xylan; product: production of xylose-containing oligosaccharides of 3-12 residues at the early stage of the reaction, xylobiose + xylotriose are produced after prolonged incubation); no arabinofuranosidase activity; xylohexaose + H2O -> ?; xylopentaose + H2O -> ?; xylotetraose + H2O -> ? (no activity); xylotriose + H2O -> xylobiose + xylose (no activity)
Inhibitors (-): Ag+ (1 mM); Hg2+ (1 mM)
Localisation: extracellular
Post-translational modification: no modification (contains no carbohydrate)
Subunits: x * 39000, SDS-PAGE
Molecular weight: 39000 Da (x * 39000, SDS-PAGE)
pH optimum: 6-6.5
Temperature optimum: 80 °C
pH stability: 3-11 (4°C, 20 h, stable)
Thermal stability: 60 °C (4 days, 10% loss of activity)

Yoon, K.H.; Yun, H.N.; Jung, K.H. Molecular cloning of a Bacillus sp. KK-1 xylanase gene and characterization of the product (1998), Biochem. Mol. Biol. Int., 45, 337-347.
Organisms: Bacillus sp. (in: Bacteria), Bacillus sp. (in: Bacteria) KK-1
Protein: enzyme XYLY [Bacillus sp. (in: Bacteria), Bacillus sp. (in: Bacteria) KK-1]
Substrates and products: 1,4-beta-D-xylan + H2O -> ? (birchwood xylan) [Bacillus sp. (in: Bacteria), Bacillus sp. (in: Bacteria) KK-1]; 1,4-beta-D-xylan + H2O -> ? (oat spelt xylan) [Bacillus sp. (in: Bacteria)]; beta-glucan + H2O -> ? (barley beta-glucan) [Bacillus sp. (in: Bacteria), Bacillus sp. (in: Bacteria) KK-1]; carboxymethylcellulose + H2O -> ? (no activity) [Bacillus sp. (in: Bacteria)]; laminarin + H2O -> ? (no activity) [Bacillus sp. (in: Bacteria), Bacillus sp. (in: Bacteria) KK-1]; lichenan + H2O -> ? (low activity) [Bacillus sp. (in: Bacteria), Bacillus sp. (in: Bacteria) KK-1]; starch + H2O -> ? (no activity) [Bacillus sp. (in: Bacteria), Bacillus sp. (in: Bacteria) KK-1]
Subunits: x * 45000, recombinant enzyme, SDS-PAGE [Bacillus sp. (in: Bacteria)]; x * 44700, recombinat enzyme, calculation from nucleotide sequence [Bacillus sp. (in: Bacteria)]
Molecular weight: 44700 Da (x * 44700, recombinat enzyme, calculation from nucleotide sequence) [Bacillus sp. (in: Bacteria)]; 45000 Da (x * 45000, recombinant enzyme, SDS-PAGE) [Bacillus sp. (in: Bacteria)]
Temperature optimum: 55 °C (recombinant enzyme from) [Bacillus sp. (in: Bacteria)]; 70 °C [Bacillus sp. (in: Bacteria)]
Thermal stability: 55 °C (30 min, 70% loss of activity, recombinant enzyme) [Bacillus sp. (in: Bacteria)]
Cloning: expression in Escherichia coli [Bacillus sp. (in: Bacteria)]
Purification: enzyme XYLY, from recombinant Escherichia coli [Bacillus sp. (in: Bacteria)]

Khasin, A.; Alchanati, I.; Shoham, Y. Purification and characterization of a thermostable xylanase from Bacillus stearothermophilus T-6 (1993), Appl. Environ. Microbiol., 59, 1725-1730.
Organisms: Geobacillus stearothermophilus, Geobacillus stearothermophilus T-6
Substrates and products: 1,4-beta-D-xylan + H2O -> ? (product: xylose + xylobiose) [Geobacillus stearothermophilus, Geobacillus stearothermophilus T-6]; carboxymethylcellulose + H2O -> ? (very low activity) [Geobacillus stearothermophilus, Geobacillus stearothermophilus T-6]
Inhibitors (-): Ag+ (1 mM, 52% inhibition) [Geobacillus stearothermophilus]; Ag2+ (1 mM Ag(NO3)2, 33% inhibition) [Geobacillus stearothermophilus]; Al3+ (1 mM, 46% inhibition) [Geobacillus stearothermophilus]; Cd2+ [Geobacillus stearothermophilus]; Co2+ (1 mM, 22% inhibition) [Geobacillus stearothermophilus]; Fe2+ (10 mM, 37% inhibition) [Geobacillus stearothermophilus]; Hg2+ (0.1 mM, 30% inhibition) [Geobacillus stearothermophilus]; Mn2+ (1 mM, 38% inhibition) [Geobacillus stearothermophilus]; N-bromosuccinimide (xylan protects from inactivation) [Geobacillus stearothermophilus]; Ni2+ (10 mM, 49% inhibition) [Geobacillus stearothermophilus]; Zn2+ [Geobacillus stearothermophilus]
Localisation: extracellular [Geobacillus stearothermophilus]
Subunits: monomer (1 * 43000, SDS-PAGE) [Geobacillus stearothermophilus]
Molecular weight: 41900 Da (gel filtration) [Geobacillus stearothermophilus]; 43000 Da (1 * 43000, SDS-PAGE) [Geobacillus stearothermophilus]
pH optimum: 6.5 [Geobacillus stearothermophilus]; 6.5-7 [Geobacillus stearothermophilus]
pH range: 5-11 (pH 5.0: about 45% of maximal activity, pH 8.0: about 55% of maximal activity, pH 10.0: about 60% of maximal activity, pH 11.0: about 45% of maximal activity) [Geobacillus stearothermophilus]
Temperature optimum: 75 °C [Geobacillus stearothermophilus]
Temperature range: 45-85 °C (45°C: 28% of maximal activity, 85°C: 74% of maximal activity) [Geobacillus stearothermophilus]
pH stability: 7 (65°C, stable for more than 10 h) [Geobacillus stearothermophilus]; 9 (half-life: 6 h) [Geobacillus stearothermophilus]
Thermal stability: 65 °C (pH 7.0, 10 h, stable, pH 9.0, half-life is 6 h) [Geobacillus stearothermophilus]; 70 °C (pH 7.0, half-life is 14.5 h) [Geobacillus stearothermophilus]; 75 °C (pH 7.0, half-life is 20 min) [Geobacillus stearothermophilus]
Application: paper production (bleaching of pulp) [Geobacillus stearothermophilus]

Filho, E.X.F.; Puls, J.; Coughlan, M.P. Physicochemical and catalytic properties of a low-molecular-weight endo-1,4-beta-D-xylanase from Myrothecium verrucaria (1993), Enzyme Microb. Technol., 15, 535-540.
Organisms: Albifimbria verrucaria
Substrates and products: 1,4-beta-D-xylan + H2O -> ? (soluble wheat straw xylan); 1,4-beta-D-xylan + H2O -> ? (oat spelt xylan); 1,4-beta-D-xylan + H2O -> ? (Rhodymenia palmata xylan); acetylxylan + H2O -> ? (product: xylotriose + xylotetraose + xylopentaose + xylohexaose + xyloheptaose); arabinoxylan + H2O -> ? (product: xylotriose); beta-glucan + H2O -> ? (barley beta-glucan); carboxymethylcellulose + H2O -> ? (slight activity); feruloylxylan + H2O -> ? (product: xylobiose + xylotriose + xylotetraose + xylopentaose + xylohexaose + xyloheptaose); laminarin + H2O -> ? (weak activity); lichenan + H2O -> ?; xylopentaose + H2O -> ?
Inhibitors (-): diethyl dicarbonate; N-bromosuccinimide (partial protection by xylan); N-ethyl-5-phenylisoxazolium-3'-sulfonate; oxo(phenyl)acetaldehyde; PHMB (protection by xylan)
kcat: 3 s-1 for carboxymethylcellulose; 26 s-1 for xylan (soluble xylan from wheat straw); 28.7 s-1 for xylan (soluble xylan from oat spelts)
Post-translational modification: glycoprotein (contains 11% w/w carbohydrate)
Molecular weight: 15900 Da (gel filtration)
pH optimum: 5.5
Temperature optimum: 45 °C
Thermal stability: 50 °C (pH 5, half-life: 16 min)

Khanna, S.; Gauri Regulation, purification, and properties of xylanase from Cellulomonas fimi (1993), Enzyme Microb. Technol., 15, 990-995.
Organisms: Cellulomonas fimi
Natural substrates and products: 1,4-beta-D-xylan + H2O -> ? (catabolite repression occurs when glucose, cellobiose, and other readily metabolizable substrates are added during growth on carboxymethylcellulose)
Activators (+): maltose (stimulates xylanase A)
Inhibitors (-): 2-deoxyglucose; Ca2+ (inactivation of xylanase B and C, slight inactivation of xylanase A); cellobiose; Cu2+ (inactivation of xylanase B and C, low inactivation of xylanase A); D-glucose; Fe2+ (marked inactivation of xylanase A, B and C); Hg2+ (HgCl2, xylanase A, B and C); iodoacetate (xylanase A, B and C); maltose (xylanase B); NEM (xylanase A, B and C); xylose
Specific activity: 2.38 µmol/min/mg (xylanase B); 2.43 µmol/min/mg (xylanase A); 31.3 µmol/min/mg (xylanase C)
Molecular weight: 13200 Da (xylanase A, gel filtration); 22000 Da (xylanase B, gel filtration); 150000 Da (xylanase C, gel filtration)
pH optimum: 5 (xylanase A); 5.5-6.5 (xylanase C); 6 (xylanase B)
Temperature optimum: 40 °C (xylanase B and C); 45 °C (xylanase A)
Purification: xylanase A, B, and C

Biswas, S.R.; Jana, S.C.; Mishra, A.K.; Nanda, G. Production , purification and characterization of xylanase from hyperxylanolytic mutant of Aspergillus ochraceus (1990), Biotechnol. Bioeng., 35, 244-251.
Organisms: Aspergillus ochraceus
Protein: wild-type and mutant strain NG-13
Natural substrates and products: 1,4-beta-D-xylan + H2O -> ? (enzyme is secreted at high levels during growth on commercial xylan and on agricultural wastes)
Substrates and products: 1,4-beta-D-xylan + H2O -> ? (larchwood xylan; product: xylobiose + xylotriose are produced from larchwood xylan)
Metals and ions: K+ (slight stimulation); Na+ (slight stimulation)
Inhibitors (-): Ca2+ (CaCl2); Cd2+ (CdCl2); Co2+ (CoCl2); Cu2+ (CuSO4); DTNB; Fe2+ (FeCl2, FeSO4); Hg2+ (HgCl2); MgCl2; Mn2+ (MnCl2); NEM; Ni2+ (NiCl2); PHMB
Localisation: extracellular
Subunits: monomer (1 * 48000, SDS-PAGE)
Molecular weight: 48000 Da (1 * 48000, SDS-PAGE); 50000 Da (gel filtration)
pH optimum: 6
Temperature optimum: 50 °C
pH stability: 5-10 (45°C, 30 min, stable)
Thermal stability: K+ stabilizes against thermal inactivation; 45 °C (37.5% loss of activity after 90 min, stable up to 30 min); 50 °C (87.5% loss of activity after 90 min)
Stability: K+ stabilizes against thermal inactivation

Schofield, L.R.; Daniel, R.M. Purification and properties of a beta-1,4-xylanase from a cellulolytic extreme thermophile expressed in Escherichia coli (1993), Int. J. Biochem., 25, 609-617.
Organisms: Caldicellulosiruptor saccharolyticus, Caldicellulosiruptor saccharolyticus Tp8T6.3.3.1
Substrates and products: 1,4-beta-D-xylan + H2O -> ? (low activity on larchwood xylan; product: release of xylobiose and some xylotriose from oat spelt xylan) [Caldicellulosiruptor saccharolyticus, Caldicellulosiruptor saccharolyticus Tp8T6.3.3.1]; 1,4-beta-D-xylan + H2O -> ? (larchwood xylan; product: release of xylobiose and some xylotriose from oat spelt xylan) [Caldicellulosiruptor saccharolyticus, Caldicellulosiruptor saccharolyticus Tp8T6.3.3.1]; 1,4-beta-D-xylan + H2O -> ? (oat spelt xylan; product: release of xylobiose and some xylotriose from oat spelt xylan) [Caldicellulosiruptor saccharolyticus, Caldicellulosiruptor saccharolyticus Tp8T6.3.3.1]; 4-methylumbelliferyl beta-D-cellobioside + H2O -> ? [Caldicellulosiruptor saccharolyticus]; acetylhemicellulose + H2O -> hemicellulose + acetate (high activity on sugar cane bagasse hemicellulose A and B) [Caldicellulosiruptor saccharolyticus, Caldicellulosiruptor saccharolyticus Tp8T6.3.3.1]; carboxymethylcellulose + H2O -> ? [Caldicellulosiruptor saccharolyticus]; p-nitrophenyl beta-D-cellobioside + H2O -> ? [Caldicellulosiruptor saccharolyticus]; p-nitrophenyl beta-D-xylopyranoside -> ? (transferase activity on) [Caldicellulosiruptor saccharolyticus]; xylobiose + H2O -> ? (no hydrolysis) [Caldicellulosiruptor saccharolyticus, Caldicellulosiruptor saccharolyticus Tp8T6.3.3.1]
Metals and ions: K+ (200 mM, slight activation) [Caldicellulosiruptor saccharolyticus]; Li+ (200 mM, slight activation) [Caldicellulosiruptor saccharolyticus]; Mg2+ (5 mM MgCl2, slight activation) [Caldicellulosiruptor saccharolyticus]; Na+ (200 mM NaCl, slight activation) [Caldicellulosiruptor saccharolyticus]; SrCl2 (5 mM, slight activation) [Caldicellulosiruptor saccharolyticus]
Inhibitors (-): iodoacetate (5 mM, 21% loss of activity) [Caldicellulosiruptor saccharolyticus]; Ni2+ (5 mM, complete inhibition) [Caldicellulosiruptor saccharolyticus]; RbCl (5 mM, 55% inhibition) [Caldicellulosiruptor saccharolyticus]; SDS (1% w/w, 86% loss of activity) [Caldicellulosiruptor saccharolyticus]; xylose (no inhibition) [Caldicellulosiruptor saccharolyticus]; Zn2+ (5 mM, complete inhibition) [Caldicellulosiruptor saccharolyticus]
Specific activity: 167 µmol/min/mg [Caldicellulosiruptor saccharolyticus]
Subunits: monomer (1 * 42000, SDS-PAGE) [Caldicellulosiruptor saccharolyticus]
Molecular weight: 32000 Da (gel filtration) [Caldicellulosiruptor saccharolyticus]; 42000 Da (1 * 42000, SDS-PAGE) [Caldicellulosiruptor saccharolyticus]
pH optimum: 6.5 [Caldicellulosiruptor saccharolyticus]
pH range: 5-7.7 (more than 50% of maximal activity at pH 5.0 and at pH 7.0) [Caldicellulosiruptor saccharolyticus]
Temperature optimum: 70 °C [Caldicellulosiruptor saccharolyticus]
Temperature range: 40-80 °C (40°C: about 30% of maximal activity, 80°C: about 20% of maximal activity) [Caldicellulosiruptor saccharolyticus]
pH stability: 4.5-11.5 (stable at room temperature in presence of 0.5 mg/ml bovine serum albumin) [Caldicellulosiruptor saccharolyticus]
Thermal stability: 70 °C (pH 6.0, half-life: 4 min in absence of added protein, 30 min, in presence of 0.5 mg/ml bovine serum albumin) [Caldicellulosiruptor saccharolyticus]; 80 °C (pH 6.0, half-life is 20 min in presence of 0.5 mg/ml bovine serum albumin) [Caldicellulosiruptor saccharolyticus]
Cloning: expression in Escherichia coli [Caldicellulosiruptor saccharolyticus]
Purification: recombinant enzyme expressed in Escherichia coli [Caldicellulosiruptor saccharolyticus]

Marques, S.; Alves, L.; Ribeiro, S.; Girio, F.M.; Amaral-Collaco, M.T. Characterization of a thermotolerant and alkalotolerant xylanase from a Bacillus sp. (1998), Appl. Biochem. Biotechnol., 73, 159-172.
Organisms: Bacillus sp. (in: Bacteria), Bacillus sp. (in: Bacteria) 3M
Inhibitors (-): Ca2+ (slight inhibition) [Bacillus sp. (in: Bacteria)]; Cd2+ [Bacillus sp. (in: Bacteria)]; Co2+ [Bacillus sp. (in: Bacteria)]; Cu2+ (strong inhibition) [Bacillus sp. (in: Bacteria)]; Mg2+ (slight inhibition) [Bacillus sp. (in: Bacteria)]; Mn2+ (slight inhibition) [Bacillus sp. (in: Bacteria)]; Zn2+ (strong inhibition) [Bacillus sp. (in: Bacteria)]
Localisation: cell wall (5.1% of the total xylanase activity) [Bacillus sp. (in: Bacteria)]; extracellular (93.5% of the total xylanase activity) [Bacillus sp. (in: Bacteria)]; intracellular (1.4% of the total xylanase activity) [Bacillus sp. (in: Bacteria)]
pH range: 5.3-10.6 (about 50% of maximal activity at pH 5.3 and at pH 10.6) [Bacillus sp. (in: Bacteria)]
Temperature optimum: 60 °C [Bacillus sp. (in: Bacteria)]
Temperature range: 40-80 °C (40°C: about 20% of maximal activity, 80°C: about 45% of maximal activity) [Bacillus sp. (in: Bacteria)]
Thermal stability: 55 °C (pH 5.3, stable for 3 days) [Bacillus sp. (in: Bacteria)]; 60 °C (pH 5.3, 93% loss of activity after 1 day) [Bacillus sp. (in: Bacteria)]; 70 °C (complete inactivation after 1 day) [Bacillus sp. (in: Bacteria)]
Application: paper production (use in the pulp and paper industry, efficiency of the enzyme application to the kraft Eucalyptus pulp) [Bacillus sp. (in: Bacteria)]

Sakka, K.; Fukumura, M.; Tanaka, A.; Ohmiya, K. Characterization of thermostability of Clostridium stercorarium xylanase (1996), Ann. N. Y. Acad. Sci., 799, 341-345.
Organisms: Thermoclostridium stercorarium, Thermoclostridium stercorarium F-9
Protein: xylanase B [Thermoclostridium stercorarium, Thermoclostridium stercorarium F-9]
Temperature optimum: 80 °C [Thermoclostridium stercorarium]
Thermal stability: 80 °C (enzyme begins to denature at around 80°C) [Thermoclostridium stercorarium]; 100 °C (pH 7.0, 10 min, about 40% loss of activity. pH 5.5, 10 min, complete inactivation) [Thermoclostridium stercorarium]
Purification: xylanase B [Thermoclostridium stercorarium]
Renaturation: the enzyme begins to denature at around 80°C and is completely denatured at 100°C. After 5 min at 100°C a large quantity of precipitate without any activity is formed. Aggregated xylanase B is disentangled and dissolved by urea treatment. The native structure is restored by rapid refolding after dilution of urea. Irreversible denaturation of the protein is caused by the same mechanism in solution and in aggregate. The remaining activity detected at 60°C after incubation at pH 7.0 and 100°C is due to the activity of the enzyme that recovers its native structure by correct protein refolding from the denatured state during chilling on ice [Thermoclostridium stercorarium]

Fernandez-Espinar, M.; Pinaga, F.; de Graaff, L.; Visser, J.; Ramon, D.; Valles, S. Purification, characterization and regulation of the synthesis of an Aspergillus nidulans acidic xylanase (1994), Appl. Microbiol. Biotechnol., 42, 555-562.
Organisms: Aspergillus nidulans, Aspergillus nidulans CECT 2544
Natural substrates and products: 1,4-beta-D-xylan + H2O -> ? (repressed by glucose, induced by oat spelt xylan, arabinoxylan, 4-O-methylglucurono-xylan, birchwood xylan and xylose) [Aspergillus nidulans]
Substrates and products: 1,4-beta-D-xylan + H2O -> ? (Remazol Brilliant Blue xylan; product: xylobiose + xylotriose + xylopentaose) [Aspergillus nidulans, Aspergillus nidulans CECT 2544]; 1,4-beta-D-xylan + H2O -> ? (birchwood xylan; product: xylobiose + xylotriose + xylopentaose) [Aspergillus nidulans, Aspergillus nidulans CECT 2544]; 1,4-beta-D-xylan + H2O -> ? (oat spelt xylan; product: xylobiose + xylotriose + xylopentaose) [Aspergillus nidulans, Aspergillus nidulans CECT 2544]; 4-O-methylglucurono-D-xylan + H2O -> ? [Aspergillus nidulans, Aspergillus nidulans CECT 2544]; arabinoxylan + H2O -> ? [Aspergillus nidulans, Aspergillus nidulans CECT 2544]
Metals and ions: Ca2+ (1 mM, slight activation) [Aspergillus nidulans]; Fe2+ (1 mM, slight stimulation) [Aspergillus nidulans]; Mg2+ (1 mM, slight stimulation) [Aspergillus nidulans]
Inhibitors (-): Co2+ (1 mM, 81% inhibition) [Aspergillus nidulans]; Cu2+ (1 mM, 37% inhibition) [Aspergillus nidulans]; Hg2+ (1 mM, complete inhibition) [Aspergillus nidulans]; Mn2+ (1 mM, 87% inhibition) [Aspergillus nidulans]; PHMB (1 mM, 77% inhibition) [Aspergillus nidulans]
Specific activity: 378 µmol/min/mg [Aspergillus nidulans]
Subunits: x * 34000, SDS-PAGE [Aspergillus nidulans]
Molecular weight: 34000 Da (x * 34000, SDS-PAGE) [Aspergillus nidulans]
pH optimum: 6 [Aspergillus nidulans]
pH range: 4.8-8.4 (pH 4.8: about 70% of maximal activity, pH 8.4: about 60% of maximal activity) [Aspergillus nidulans]
Temperature optimum: 56 °C (hydrolysis of oat spelt xylan) [Aspergillus nidulans]
pH stability: 4-6.7 (20 h, more than 80% of maximal activity remains) [Aspergillus nidulans]
Thermal stability: 56 °C (9 h, more than 90% of maximal activity remains) [Aspergillus nidulans]; 60 °C (half-life: 26 min) [Aspergillus nidulans]; 66 °C (half-life: 3 min) [Aspergillus nidulans]

Kaneko, S.; Kuno, A.; Muramatsu, M.; Iwamatsu, S.; Kusakabe, I.; Hayashi, K. Purification and characterization of a family G/11 beta-xylanase from Streptomyces olivaceoviridis E-86 (2000), Biosci. Biotechnol. Biochem., 634, 447-451.
Organisms: Streptomyces olivaceoviridis, Streptomyces olivaceoviridis E-86
Substrates and products: 1,4-beta-D-xylan + H2O -> ? (oat spelt xylan; product: xylotriose + xylotetraose are the main products from soluble oat spelt xylan, xylose is produced at very low levels) [Streptomyces olivaceoviridis, Streptomyces olivaceoviridis E-86]
pH optimum: 6 [Streptomyces olivaceoviridis]
Temperature optimum: 60 °C [Streptomyces olivaceoviridis]
pH stability: 2-11 (30°C, 1 h, stable) [Streptomyces olivaceoviridis]
Thermal stability: 40 °C (1 h, inactivation above) [Streptomyces olivaceoviridis]
Names used: GXYN [Streptomyces olivaceoviridis]

Kusakabe I.; Kawaguchi, M.; Yasui, T.; Kobayashi, T. Purification and some properties of extracellular xylanase from Streptomyces sp. E-86 (1977), Nippon Nogeikagaku Kaishi, 51, 429-437.
Organisms: Streptomyces sp., Streptomyces sp. E-86
Inhibitors (-): Cd2+ [Streptomyces sp.]; Cu2+ [Streptomyces sp.]; Pb2+ [Streptomyces sp.]; Sn2+ [Streptomyces sp.]
Localisation: extracellular [Streptomyces sp.]
Molecular weight: 40500 Da (ultracentrifugal analysis) [Streptomyces sp.]
pH optimum: 5.5-6.2 [Streptomyces sp.]
Temperature optimum: 55-60 °C [Streptomyces sp.]
pH stability: 4.5-10.5 (stable) [Streptomyces sp.]
Thermal stability: 55 °C (30 min, stable) [Streptomyces sp.]; 70 °C (30 min, complete inactivation) [Streptomyces sp.]

Fukumura, M.K.; Sakka, K.; Shimida, K.; Ohmiya, K. Nucleotide sequence of the Clostridium stercorarium xynB gene encoding an extremely thermostable xylanase and characterization of the translated product (1995), Biosci. Biotechnol. Biochem., 59, 40-46.
Organisms: Thermoclostridium stercorarium
Substrates and products: 1,4-beta-D-xylan + H2O -> ?; carboxymethylcellulose + H2O -> ?; p-nitrophenyl beta-D-cellobioside + H2O -> ?; p-nitrophenyl beta-D-xylopyranoside -> ?
Post-translational modification: proteolytic modification (32 amino acids are removed from the N-terminus of Xyn B by proteolysis, resulting in the formation of a protein species with a predicted molecular weight of 40805 Da)
Subunits: x * 41000, SDS-PAGE; x * 44377, calculation from nucleotide sequence
Molecular weight: 41000 Da (x * 41000, SDS-PAGE); 44377 Da (x * 44377, calculation from nucleotide sequence)
pH optimum: 6
pH range: 5-8 (pH 5.0: about 80% of maximal activity, pH 8.0: about 65% of maximal activity)
Temperature optimum: 80 °C (hydrolysis of xylan)
Temperature range: 60-90 °C (60°C: about 50% of maximal activity, 90°C: about 20% of maximal activity)
pH stability: 5-12 (4°C, 24 h, stable)
Thermal stability: 70 °C (stable up to); 100 °C (10 min, retains 50% of its activity at pH 6.1, retains 58% of its activity at pH 6.4, completly inactivated at pH 5.8)
Cloning: expression in Escherichia coli